Caption: Major pathways for glucose and lactate metabolism. Glucose enters the glycolytic pathway via the hexokinase step and glucose-6-P can be diverted to the pentose-P shunt pathway from which carbon re-enters glycolysis as fructose-6-P and glyceraldehyde-3-P. Because these two molecules are upstream of the redox and ATP-producing steps, impairment of glycolysis by NAD+ depletion or phosphofructokinase inhibition may also restrict pentose shunt flux. NADH cannot cross the mitochondrial membrane and requires the malate–aspartate shuttle system or lactate dehydrogenase to regenerate NAD+. Flooding of brain cells with lactate owing to the intense physical work or lactate infusion can cause intracellular acidification at two steps (transport and oxidation to pyruvate). Phosphofructokinase is the major regulatory enzyme of glycolysis and it has a steep pH activity profile, being inhibited by more acidic conditions. Color schemes denote major aspects of glucose metabolism: blue, energy related; purple, redox related; green, biosynthesis related. Astrocytes are highly enriched with glycogen and its enzymes, pyruvate carboxylase, and glutamine synthase. Pyruvate carboxylase is the CO2-fixing enzyme that confers astrocytes with the ability to synthesize glutamate de novo from glucose by making a new molecule of OAA from pyruvate, which condenses with AcCoA from a second molecule of pyruvate to make a ‘new' citrate and αKG molecule that can be converted to a new glutamate molecule that can be converted to glutamine by glutamine synthase. AcCoA, acetyl CoA; αKG, a-ketoglutarate; cit, citrate; ECF, extracellular fluid; Fru, fructose; Glc, glucose; GLUT, glucose transporter; HK, hexokinase; LDH, lactate dehydrogenase; MAS, malate–aspartate shuttle; MCT, monocarboxylic acid transporter; OAA, oxaloacetate; P, phosphate; PC, pyruvate carboxylase; PDH, pyruvate dehydrogenase; PFK, phosphofructokinase. Modified from Dienel (2012), with permission from the author.
Paper: Lactate shuttling and lactate use as fuel after traumatic brain injury: metabolic considerations. Gerald A Dienel. J Cereb Blood Flow Metab. 2014 Nov;34(11):1736-1748. PMC4269761, Figure 1
Pathway figure: Major pathways for glucose and lactate metabolism
